MNXR155772: reaction in the MetaNetX namespace

Reaction: D-glucono-1,5-lactone (MNXM1092856) + H2O (WATER) = D-gluconate (MNXM341)
Not balanced or not checked.

The same reaction in each source database:
- BiGG DGLACH: D-Gluconate + H+ = H2O H2O + D-glucono-1,5-lactone
